iAT_PLT_636: Alanine and Aspartate Metabolism
Organism: Homo sapiens
5 reactions and 5 genes.

1. Argininosuccinate synthase (ARGSS), EC 6.3.4.5
   L-Aspartate + ATP + L-Citrulline => AMP + N(omega)-(L-Arginino)succinate + H+ + Diphosphate  (cytosol)
   Genes: ASS1
   Rhea 10933, 10935; KEGG R01954; MetaNetX MNXR138060

2. Argininosuccinate lyase (ARGSL), EC 4.3.2.1
   N(omega)-(L-Arginino)succinate <=> L-Arginine + Fumarate  (cytosol)
   Genes: ASL
   Rhea 24021, 24020; KEGG R01086; MetaNetX MNXR138059

3. Aspartate transaminase (ASPTA), EC 2.6.1.1
   2-Oxoglutarate + L-Aspartate <=> L-Glutamate + Oxaloacetate  (cytosol)
   Genes: GOT1
   Rhea 21824, 21827; KEGG R00355; MetaNetX MNXR96079

4. L-asparaginase (mitochondrial) (ASNNm), EC 3.5.1.38, 3.5.5.4, 3.5.1.1
   L-Asparagine + H2O => L-Aspartate + Ammonium  (mitochondria)
   Genes: ASRGL1
   Rhea 21017, 21019; KEGG R00485; MetaNetX MNXR96056

5. Aspartate transaminase (ASPTAm), EC 2.6.1.1
   2-Oxoglutarate + L-Aspartate <=> L-Glutamate + Oxaloacetate  (mitochondria)
   Genes: GOT2
   Rhea 21824, 21827; KEGG R00355; MetaNetX MNXR96079

Genes: ASS1, ASL, GOT2, GOT1, ASRGL1